Regulator: MCOLN1
Type: protein
Organism: Homo sapiens
Identifier: Q9GZU1
Protein name: Mucolipin-1

Targets:
MCOLN1 up-regulates Lysosome fusion (phenotype) (indirect). PMID 39000072
MCOLN1 up-regulates the quantity of calcium(2+) (small molecule) by relocalization. PMID 26000950